Reaction: 3 adenosine 3',5'-bisphosphate + Heparan sulfate, precursor 13 = 3 3'-phosphoadenylyl sulfate + Heparan sulfate, precursor 12
Not balanced or not checked.
Compounds:
- adenosine 3',5'-bisphosphate (MNXM1103458; chebi:58343), C10H11N5O10P2, charge -4, SMILES NC1=NC=NC2=C1N=CN2[C@@H]1O[C@H](COP(=O)([O-])[O-])[C@@H](OP(=O)([O-])[O-])[C@H]1O
- Heparan sulfate, precursor 13 (MNXM11783; biggM:hs_pre13)
- 3'-phosphoadenylyl sulfate (MNXM1104555; chebi:58339), C10H11N5O13P2S, charge -4, SMILES NC1=NC=NC2=C1N=CN2[C@@H]1O[C@H](COP(=O)([O-])OS(=O)(=O)[O-])[C@@H](OP(=O)([O-])[O-])[C@H]1O
- Heparan sulfate, precursor 12 (MNXM11782; biggM:hs_pre12)

The same reaction in each source database:
- BiGG: 3 H+ + Heparan sulfate, precursor 13 + 3 Adenosine 3',5'-bisphosphate = Heparan sulfate, precursor 12 + 3 3'-Phosphoadenylyl sulfate

Names: Heparan sulfate 6-sulfotransferase, Golgi apparatus

Source identifiers: BiGG S6T25g
MetaNetX MNXR104200
